1-(11Z-octadecenoyl)-2-(9Z-hexadecenoyl)-sn-glycerol-3-phosphate (cpd34315) in ModelSEED biochemistry

formula C37H67O8P, charge -2, mass 670.905; SMILES CCCCCC/C=C\CCCCCCCCCC(=O)OC[C@H](COP(=O)([O-])[O-])OC(=O)CCCCCCC/C=C\CCCCCC; InChIKey GLZNXLKBZKJBCJ-NAFNZUQFSA-L

Synonyms: 1-cis-vaccenoyl-2-palmitoleoyl phosphatidate; 1-cis-vaccenoyl-2-palmitoleoyl-sn-glycerol-3-phosphate; 18:1-16:1-PA

MetaCyc CPD-18351

Formed in:
- Palmitoleoyl-ACPs + (Z)-11-octadecenoic acylglycerol 3-phosphate <=> ACP + 1-(11Z-octadecenoyl)-2-(9Z-hexadecenoyl)-sn-glycerol-3-phosphate (rxn41685)
- 16:1-delta9-CoA + (Z)-11-octadecenoic acylglycerol 3-phosphate <=> CoA + 1-(11Z-octadecenoyl)-2-(9Z-hexadecenoyl)-sn-glycerol-3-phosphate (rxn42525)